EC 3.2.2.29: thymine-DNA glycosylase (BRENDA) (part 3 of 3)
Reaction: Hydrolyses mismatched double-stranded DNA and polynucleotides, releasing free thymine.

Subunits:
- primary and domain structure, tertiary structure and structure-function analysis, overview; Homo sapiens [Cortazar 2007]
- x * 46000, recombinant enzyme, SDS-PAGE; Homo sapiens [Hardeland 2003]
- x * 55000, SDS-PAGE; Homo sapiens [Neddermann 1993, Neddermann 1994, Mancuso 2019]
- x * 60000, SDS-PAGE; Homo sapiens [Neddermann 1996]
- x * 60000, recombinant enzyme, SDS-PAGE; Drosophila melanogaster [Hardeland 2003]
- x * 75000-80000, SDS-PAGE; Homo sapiens [da Costa 2012]
- monomer; Homo sapiens [Hashimoto 2012]

Molecular weight:
- cellular TDG demonstrates PMA-dependent alterations in apparent molecular weight and isoelectric point; Mus musculus [Mohan 2010]
- 27900 Da (mass spectrometry); Pyrobaculum aerophilum [Yang 2000]
- 46000 Da (x * 46000, recombinant enzyme, SDS-PAGE); Homo sapiens [Hardeland 2003]
- 55000 Da (x * 55000, SDS-PAGE); Homo sapiens [Neddermann 1993, Neddermann 1994]
- 60000 Da (x * 60000, SDS-PAGE); Homo sapiens [Neddermann 1996]
- 60000 Da (x * 60000, recombinant enzyme, SDS-PAGE); Drosophila melanogaster [Hardeland 2003]

pH optimum:
- 6; Homo sapiens [Malik 2015]
- 7-8.5 (recombinant His-tagged enzyme); Aeropyrum pernix [Liu 2010]
- 7.5 (assay at); Homo sapiens [Maiti 2009]
- 7.8 (assay at); Mus musculus [Mohan 2010]

pH range:
- 5-9.5 (activity range, profile, recombinant His-tagged enzyme, overview); Aeropyrum pernix [Liu 2010]

Temperature optimum:
- 22 °C (assay at); Homo sapiens [Maiti 2009]
- 30 °C (assay at); Mus musculus [Mohan 2010]
- 65-70 °C (recombinant His-tagged enzyme); Aeropyrum pernix [Liu 2010]

Temperature range:
- 50-85 °C (activity range, profile, recombinant His-tagged enzyme, overview); Aeropyrum pernix [Liu 2010]

pI:
- cellular TDG demonstrates PMA-dependent alterations in apparent molecular weight and isoelectric point; Mus musculus [Mohan 2010]

Thermal stability:
- 70 °C (10 min, 87% of the protein remains soluble); Pyrobaculum aerophilum [Yang 2000]
- 70 °C (purified recombinant enzyme, 30 min, completely stable); Aeropyrum pernix [Liu 2010]
- 80 °C (purified recombinant enzyme, 30 min, 50% activity remaining); Aeropyrum pernix [Liu 2010]
- 90 °C (10 min, 56% of the protein remains soluble); Pyrobaculum aerophilum [Yang 2000]
- 90 °C (purified recombinant enzyme, 5 min, loss of 60% activity, inactive after 30 min); Aeropyrum pernix [Liu 2010]
- 95 °C (purified recombinant enzyme, 5 min, inactivation); Aeropyrum pernix [Liu 2010]

Crystal structure:
- crystal structure of hTDG (catalytic domain, hTDGcat) in complex with abasic DNA, at 2.8 A resolution. The enzyme crystallizes in a 2:1 complex with DNA, one subunit bound at the abasic site, and the other at an undamaged (nonspecific) site; Homo sapiens [Maiti 2008]
- crystals of SUMO-1TDG complex are grown in 25% PEG 3350, 0.2 M MgCl2 and 0.1 M Tris-HCl (pH 8.5) at 20°C by using a micro-seeding technique. Crystal structure of the central region of human TDG conjugated to SUMO-1 at 2.1 A resolution; Homo sapiens [Baba 2005]
- crystals of SUMO-3TDG are grown in 1.5 M sodium malonate (pH 5.0) at 20°C, by using a streaking technique. Crystal structure of the central region of TDG conjugated to SUMO-3; Homo sapiens [Baba 2006]
- enzyme bound to DNA with a non-cleavable (2'-fluoroarabino) analog of 5-formyldeoxycytidine flipped into its active site; Homo sapiens [Pidugu 2016]
- enzyme construct TDG82-308, sitting drop vapor diffusion method, using 30% (w/v) PEG 4000, 0.2 M ammonium acetate, 0.1 M sodium acetate, pH 6.0; Homo sapiens [Coey 2016]
- free enzyme and in complex with DNA, sitting drop vapor diffusion method, using 30% (w/v) PEG 4000, 0.2 M ammonium acetate, 0.1 M sodium acetate, pH 6.0; Homo sapiens [Malik 2015]
- in complex with a 28-base pair DNA containing a guanine:5-hydroxymethyluracil mismatch, hanging drop vapor diffusion method, using 30% (w/v) polyethylene glycol 4000, 0.2 M ammonium acetate, 0.1 M sodium acetate, pH 4.6; Homo sapiens [Hashimoto 2012]
- in complex with duplex DNA containing either 5-carboxylcytosine or a 1-(2-deoxy-2-fluoro-beta-D-arabinofuranosyl)-5-carbonylcytosine, hanging drop vapor diffusion method, using; Homo sapiens [Zhang 2012]
- mutant N140A in complex with guanine:5-carboxylcytosine containing DNA, using 30% (w/v) polyethylene glycol 4000, 0.2 M ammonium acetate, 0.1 M sodium acetate, pH 4.6; Homo sapiens [Hashimoto 2013]
- structural basis of substrate specificity; Homo sapiens [Waters 2000]

Cloning:
- DNA and amino acid sequence determination and analysis, phylogenetic tree of MUG proteins, expression in African green monkey kidney cells, the enzyme efficiently replaces the T with a C in G-T mismatched SV40 DNA exhibiting a G-T directed repair activity; Homo sapiens [Cortazar 2007]
- expressed in Escherichia coli; Homo sapiens [Coey 2018]
- expressed in Escherichia coli BL21(DE3) cells; Homo sapiens [Malik 2015, Coey 2016]
- expressed in Escherichia coli BL21(DE3)-Gold cells; Homo sapiens [Hashimoto 2012]
- expressed in Escherichia coli Bl21-CodonPlus (DE3)-RP cells; Homo sapiens [Goto 2014]
- expressed in MEF cells; Homo sapiens [Henry 2016]
- expression in Escherichia coli; Homo sapiens, Pyrobaculum aerophilum [Bennett 2006, Yang 2000]
- expression in in cell-free extract and in Escherichia coli; Homo sapiens [Neddermann 1996]
- expression in mismatch-transfected B16F10 cells; Mus musculus [Li 2010]
- expression in NIH3T3 fibroblasts; Mus musculus [Mohan 2010]
- expression of the His-tagged enzyme in Escherichia coli strain BL21 (DE3); Aeropyrum pernix [Liu 2010]
- gene Thd1, phylogenetic analysis, functional expression of a His-tagged truncated variant comprising residues 650M-1063N in Escherichia coli strain BL21 (DE3); Drosophila melanogaster [Hardeland 2003]
- HeLa cell clones either stably transfected with a construct overexpressing human TDG from a cytomegalovirus promoter or with the corresponding vector only; Homo sapiens [Kunz 2009]
- phylogenetic analysis, expression of His-tagged TDG in Escherichia coli strain BL21 (DE3); Homo sapiens [Hardeland 2003]

Purification:
- cDNA sequence encoding human TDG (residues 112339) is subcloned into a pGEX4T-3 vector. SUMO-3-modified TDG112339 (SUMO-3TDG) is expressed bacterially using an Escherichia coli SUMOylation system by co-transforming the Escherichia coli strain BL21(DE3) with TDG112339/pGEX4T-3 and pT-E1E2S2 protein expression vectors; Homo sapiens [Baba 2006]
- glutathione Sepharose column chromatography; Homo sapiens [Goto 2014]
- HiTrap Q column chromatography; Homo sapiens [Henry 2016]
- Mono Q column chromatography as final chromatographic step; Homo sapiens [Coey 2018]
- nickel-charged chelating column chromatography, HiTrap SP column chromatography, and Superdex 75 gel filtration; Homo sapiens [Hashimoto 2012]
- recombinant; Homo sapiens [Yoon 2003]
- recombinant enzyme from NIH3T3 fibroblasts; Mus musculus [Mohan 2010]
- recombinant His-tagged enzyme from Escherichia coli strain BL21 (DE3) by nickel affinity chromatography; Aeropyrum pernix [Liu 2010]
- recombinant His-tagged TDG from Escherichia coli strain BL21 (DE3); Homo sapiens [Hardeland 2003]
- SP Sepharose column chromatography; Homo sapiens [Coey 2016]

Application:
- medicine (5-fluorouracil is used in clinical cancer therapy. The status of TDG expression in a cancer is likely to determine its response to 5-fluorouracil-based chemotherapy); Homo sapiens [Kunz 2009]
- medicine (the enzyme is a highly suitable anti-melanoma drug target); Homo sapiens [Mancuso 2019]

Names used:
- the enzyme belongs to the uracil-DNA glycosylase family; Homo sapiens [Hardeland 2003]
- the enzyme is a member of the uracil DNA glycosylase, UDG, superfamily; Homo sapiens [Maiti 2009]
- G/T glycosylase; Homo sapiens [Neddermann 1996]
- G:T mismatch-specific thymine DNA-glycosylase; Homo sapiens [Sibghat-Ullah; Gallinari 1996]
- hsTDG; Homo sapiens [Cortazar 2007]
- hTDG; Homo sapiens [Bennett 2006, Morgan 2007, Maiti 2008, Saparbaev 1998]
- mismatch-specific thymine-DNA glycosylase; Homo sapiens [Neddermann 1996, Saparbaev 1998]
- mismatch-specific thymine-DNA N-glycosylase; Homo sapiens [Neddermann 1993]
- Pa-MIG; Pyrobaculum aerophilum [Yang 2000]
- T/U mismatch DNA glycosylase; Mus musculus, Homo sapiens [Visnes 2009]
- T:G mismatch-specific thymidine-DNA glycosylase; Mus musculus [Niederreither 1998]
- TDG; Homo sapiens, Mus musculus, Aeropyrum pernix [Kim 2008, Neddermann 1996, Hang 2007, Zhou 2008, Baba 2006, Mohan 2007, Baba 2005, Hardeland 2003, Yoon 2003, Li 2007, Niederreither 1998, Kunz 2009, Aziz 2009, Maiti 2009, Mohan 2010, Visnes 2009, Liu 2010, da Costa 2012, Chen 2013, Hashimoto 2013, Goto 2014, Xu 2014, Ma 2015, Zhang 2012, Hashimoto 2012]
- TDG; further papers [van de Klundert 2012, Bai 2019, Pidugu 2016, Henry 2016, Kanaan 2018, Wang 2017, Kanaan 2015, Naydenova 2019, Malik 2015, Coey 2016, Coey 2018, Mancuso 2019]
- Thd1p; Drosophila melanogaster [Hardeland 2003]
- thymine DNA glycosylase; Homo sapiens, Mus musculus [Kim 2008, Bennett 2006, Waters 1998, Morgan 2007, Zhou 2008, Mohan 2007, Baba 2005, Yoon 2003, Kunz 2009, Li 2010, Aziz 2009, Maiti 2009, Mohan 2010, da Costa 2012, Chen 2013, Hashimoto 2013, Goto 2014, Xu 2014, Ma 2015, Zhang 2012, Hashimoto 2012, van de Klundert 2012, Bai 2019, Pidugu 2016, Henry 2016]
- thymine DNA glycosylase; further papers [Kanaan 2018, Wang 2017, Kanaan 2015, Naydenova 2019, Malik 2015, Coey 2016, Coey 2018, Mancuso 2019]
- thymine DNA-glycosylase; Drosophila melanogaster, Homo sapiens [Hardeland 2003]
- thymine-DNA glycosylase; Homo sapiens [Kim 2008, Neddermann 1996, Hang 2007, Neddermann 1993, Abu 2003, Baba 2006]
- uracil/thymine DNA glycosylase; Homo sapiens [Baba 2005]

References:
[Kim 2008] Kim, E.-J.; Um, S.-J. Thymine-DNA glycosylase interacts with and functions as a coactivator of p53 family proteins (2008), Biochem. Biophys. Res. Commun., 377, 838-842.
[Sibghat-Ullah; Gallinari 1996] Sibghat-Ullah; Gallinari, P.; Xu, Y.Z.; Goodman, M.F.; Bloom, L.B.; Jiricny, J.; Day, R.S. 3rd. Base analog and neighboring base effects on substrate specificity of recombinant human G:T mismatch-specific thymine DNA-glycosylase (1996), Biochemistry, 35, 12926-12932.
[Neddermann 1996] Neddermann, P.; Gallinari, P.; Lettieri, T.; Schmid, D.; Truong, O.; Hsuan, J.J.; Wiebauer, K.; Jiricny, J. Cloning and expression of human G/T mismatch-specific thymine-DNA glycosylase (1996), Biol. Chem., 271, 12767-12774.
[Hang 2007] Hang, B.; Guliaev, A.B. Substrate specificity of human thymine-DNA glycosylase on exocyclic cytosine adducts (2007), Chem. Biol. Interact., 165, 230-238.
[Cortazar 2007] Cortazar, D.; Kunz, C.; Saito, Y.; Steinacher, R.; Schär, P. The enigmatic thymine DNA glycosylase (2007), DNA Repair, 6, 489-504.
[Bennett 2006] Bennett, M.T.; Rodgers, M.T.; Hebert, A.S.; Ruslander, L.E.; Eisele, L.; Drohat, A.C. Specificity of human thymine DNA glycosylase depends on N-glycosidic bond stability (2006), J. Am. Chem. Soc., 128, 12510-12519.
[Neddermann 1993] Neddermann, P.; Jiricny, J. The purification of a mismatch-specific thymine-DNA glycosylase from HeLa cells (1993), J. Biol. Chem., 268, 21218-21224.
[Waters 1998] Waters, T.R. Swann, P.F.: Kinetics of the action of thymine DNA glycosylase (1998), J. Biol. Chem., 273, 20007-20014.
[Abu 2003] Abu, M.; Waters, T.R. The main role of human thymine-DNA glycosylase is removal of thymine produced by deamination of 5-methylcytosine and not removal of ethenocytosine (2003), J. Biol. Chem., 278, 8739-8744.
[Morgan 2007] Morgan, M.T.; Bennett, M.T.; Drohat, A.C. Excision of 5-halogenated uracils by human thymine DNA glycosylase. Robust activity for DNA contexts other than CpG (2007), J. Biol. Chem., 282, 27578-27586.
[Zhou 2008] Zhou, J.; Blue, E.K.; Hu, G.; Herring, B.P. Thymine DNA glycosylase represses myocardin-induced smooth muscle cell differentiation by competing with serum response factor for myocardin binding. (2008), J. Biol. Chem., 283, 35383-35392.
[Baba 2006] Baba, D.; Maita, N.; Jee, J.G.; Uchimura, Y.; Saitoh, H.; Sugasawa, K.; Hanaoka, F.; Tochio, H.; Hiroaki, H.; Shirakawa, M. Crystal structure of SUMO-3-modified thymine-DNA glycosylase (2006), J. Mol. Biol., 359, 137-147.
[Mohan 2007] Mohan, R.D.; Rao, A.; Gagliardi, J.; Tini, M. SUMO-1-dependent allosteric regulation of thymine DNA glycosylase alters subnuclear localization and CBP/p300 recruitment (2007), Mol. Cell. Biol., 27, 229-243.
[Waters 2000] Waters, T.R.; Swann, P.F. Thymine-DNA glycosylase and G to A transition mutations at CpG sites (2000), Mutat. Res., 462, 137-147.
[Baba 2005] Baba, D.; Maita, N.; Jee, J.G.; Uchimura, Y.; Saitoh, H.; Sugasawa, K.; Hanaoka. F.; Tochio, H.; Hiroaki, H.; Shirakawa, M. Crystal structure of thymine DNA glycosylase conjugated to SUMO-1. (2005), Nature, 435, 979-982.
[Hardeland 2003] Hardeland, U.; Bentele, M.; Jiricny, J.; Schaer, P. The versatile thymine DNA-glycosylase: a comparative characterization of the human, Drosophila and fission yeast orthologs (2003), Nucleic Acids Res., 31, 2261-2271.
[Yoon 2003] Yoon, J.H.; Iwai, S.; O'Connor, T.R.; Pfeifer, G.P. Human thymine DNA glycosylase (TDG) and methyl-CpG-binding protein 4 (MBD4) excise thymine glycol (Tg) from a Tg:G mispair (2003), Nucleic Acids Res., 31, 5399-5404.
[Li 2007] Li, Y.Q.; Zhou, P.Z.; Zheng, X.D. Walsh, C.P.; Xu, G.L.: Association of Dnmt3a and thymine DNA glycosylase links DNA methylation with base-excision repair (2007), Nucleic Acids Res., 35, 390-400.
[Niederreither 1998] Niederreither, K.; Harbers, M.; Chambon, P.; Dolle, P. Expression of T:G mismatch-specific thymidine-DNA glycosylase and DNA methyl transferase genes during development and tumorigenesis (1998), Oncogene, 17, 1577-1585.
[Kunz 2009] Kunz, C.; Focke, F.; Saito, Y.; Schuermann, D.; Lettieri, T.; Selfridge, J.; Schär, P. Base excision by thymine DNA glycosylase mediates DNA-directed cytotoxicity of 5-fluorouracil (2009), PLoS Biol., 7, e91.
[Maiti 2008] Maiti, A.; Morgan, M.T.; Pozharski, E.; Drohat, A.C. Crystal structure of human thymine DNA glycosylase bound to DNA elucidates sequence-specific mismatch recognition (2008), Proc. Natl. Acad. Sci. USA, 105, 8890-8895.
[Neddermann 1994] Neddermann, P.; Jiricny, J. Efficient removal of uracil from GNU mispairs by the mismatch-specific thymine DNA glycosylase from HeLa cells (1994), Proc. Natl. Acad. Sci. USA, 91, 1642-1646.
[Saparbaev 1998] Saparbaev, M.; Laval, J. 3,N4-ethenocytosine, a highly mutagenic adduct, is a primary substrate for Escherichia coli double-stranded uracil-DNA glycosylase and human mismatch-specific thymine-DNA glycosylase (1998), Proc. Natl. Acad. Sci. USA, 95, 8508-8513.
[Li 2010] Li, S.; Huang, Q.; Wang, L.; Lan, Y.; Zhang, X.; Yang, B.; Du, P.; Hua, Z. A convenient spectrometric assay system for intracellular quantitative measurement of DNA glycosylase activity (2010), Acta Biochim. Biophys. Sin. (Shanghai), 42, 381-387.
[Aziz 2009] Aziz, M.A.; Schupp, J.E.; Kinsella, T.J. Modulation of the activity of methyl binding domain protein 4 (MBD4/MED1) while processing iododeoxyuridine generated DNA mispairs (2009), Cancer Biol. Ther., 8, 1156-1163.
[Maiti 2009] Maiti, A.; Morgan, M.T.; Drohat, A.C. Role of two strictly conserved residues in nucleotide flipping and N-glycosylic bond cleavage by human thymine DNA glycosylase (2009), J. Biol. Chem., 284, 36680-36688.
[Mohan 2010] Mohan, R.D.; Litchfield, D.W.; Torchia, J.; Tini, M. Opposing regulatory roles of phosphorylation and acetylation in DNA mispair processing by thymine DNA glycosylase (2010), Nucleic Acids Res., 38, 1135-1148.
[Visnes 2009] Visnes, T.; Doseth, B.; Pettersen, H.; Hagen, L.; Sousa, M.; Akbari, M.; Otterlei, M.; Kavli, B.; Slupphaug, G.; Krokan, H. Uracil in DNA and its processing by different DNA glycosylases (2009), Philos. Trans. R. Soc. Lond. B Biol. Sci., 364, 563-568.
[Liu 2010] Liu, X.P.; Li, C.P.; Hou, J.L.; Liu, Y.F.; Liang, R.B.; Liu, J.H. Expression and characterization of thymine-DNA glycosylase from Aeropyrum pernix (2010), Protein Expr. Purif., 70, 1-6.
[Yang 2000] Yang, H.; Fitz-Gibbon, S.; Marcotte, E.M.; Tai, J.H.; Hyman, E.C.; Miller, J.H. Characterization of a thermostable DNA glycosylase specific for U/G and T/G mismatches from the hyperthermophilic archaeon Pyrobaculum aerophilum (2000), J. Bacteriol., 182, 1272-1279.
[da Costa 2012] da Costa, N.M.; Hautefeuille, A.; Cros, M.P.; Melendez, M.E.; Waters, T.; Swann, P.; Hainaut, P.; Pinto, L.F. Transcriptional regulation of thymine DNA glycosylase (TDG) by the tumor suppressor protein p53 (2012), Cell Cycle, 11, 4570-4578.
[Chen 2013] Chen, C.; Zhou, D.; Tang, H.; Liang, M.; Jiang, J. A sensitive, homogeneous fluorescence assay for detection of thymine DNA glycosylase activity based on exonuclease-mediated amplification (2013), Chem. Commun. (Camb. ), 49, 5874-5876.
[Hashimoto 2013] Hashimoto, H.; Zhang, X.; Cheng, X. Activity and crystal structure of human thymine DNA glycosylase mutant N140A with 5-carboxylcytosine DNA at low pH (2013), DNA Repair, 12, 535-540.
[Goto 2014] Goto, M.; Shinmura, K.; Matsushima, Y.; Ishino, K.; Yamada, H.; Totsuka, Y.; Matsuda, T.; Nakagama, H.; Sugimura, H. Human DNA glycosylase enzyme TDG repairs thymine mispaired with exocyclic etheno-DNA adducts (2014), Free Radic. Biol. Med., 76, 136-146.
[Xu 2014] Xu, X.; Yu, T.; Shi, J.; Chen, X.; Zhang, W.; Lin, T.; Liu, Z.; Wang, Y.; Zeng, Z.; Wang, C.; Li, M.; Liu, C. Thymine DNA glycosylase is a positive regulator of Wnt signaling in colorectal cancer (2014), J. Biol. Chem., 289, 8881-8890.
[Ma 2015] Ma, J.Y.; Zhao, K.; OuYang, Y.C.; Wang, Z.B.; Luo, Y.B.; Hou, Y.; Schatten, H.; Shen, W.; Sun, Q.Y. Exogenous thymine DNA glycosylase regulates epigenetic modifications and meiotic cell cycle progression of mouse oocytes (2015), Mol. Hum. Reprod., 21, 186-194.
[Zhang 2012] Zhang, L.; Lu, X.; Lu, J.; Liang, H.; Dai, Q.; Xu, G.L.; Luo, C.; Jiang, H.; He, C. Thymine DNA glycosylase specifically recognizes 5-carboxylcytosine-modified DNA (2012), Nat. Chem. Biol., 8, 328-330.
[Hashimoto 2012] Hashimoto, H.; Hong, S.; Bhagwat, A.S.; Zhang, X.; Cheng, X. Excision of 5-hydroxymethyluracil and 5-carboxylcytosine by the thymine DNA glycosylase domain: its structural basis and implications for active DNA demethylation (2012), Nucleic Acids Res., 40, 10203-10214.
[van de Klundert 2012] van de Klundert, M.A.; van Hemert, F.J.; Zaaijer, H.L.; Kootstra, N.A. The hepatitis B virus X protein inhibits thymine DNA glycosylase initiated base excision repair (2012), PLoS ONE, 7, e48940.
[Bai 2019] Bai, W.; Wei, Y.; Zhang, Y.; Bao, L.; Li, Y. Label-free and amplified electrogenerated chemiluminescence biosensing for the detection of thymine DNA glycosylase activity using DNA-functionalized gold nanoparticles triggered hybridization chain reaction (2019), Anal. Chim. Acta, 1061, 101-109 .
[Pidugu 2016] Pidugu, L.S.; Flowers, J.W.; Coey, C.T.; Pozharski, E.; Greenberg, M.M.; Drohat, A.C. Structural basis for excision of 5-formylcytosine by thymine DNA glycosylase (2016), Biochemistry, 55, 6205-6208 .
[Henry 2016] Henry, R.A.; Mancuso, P.; Kuo, Y.M.; Tricarico, R.; Tini, M.; Cole, P.A.; Bellacosa, A.; Andrews, A.J. Interaction with the DNA repair protein thymine DNA glycosylase regulates histone acetylation by p300 (2016), Biochemistry, 55, 6766-6775 .
[Kanaan 2018] Kanaan, N.; Imhof, P. Interactions of the DNA repair enzyme human thymine DNA glycosylase with cognate and noncognate DNA (2018), Biochemistry, 57, 5654-5665 .
[Wang 2017] Wang, L.J.; Wang, Z.Y.; Zhang, Q.; Tang, B.; Zhang, C.Y. Cyclic enzymatic repairing-mediated dual-signal amplification for real-time monitoring of thymine DNA glycosylase (2017), Chem. Commun. (Camb.), 53, 3878-3881 .
[Kanaan 2015] Kanaan, N.; Crehuet, R.; Imhof, P. Mechanism of the glycosidic bond cleavage of mismatched thymine in human thymine DNA glycosylase revealed by classical molecular dynamics and quantum mechanical/molecular mechanical calculations (2015), J. Phys. Chem. B, 119, 12365-12380 .
[Naydenova 2019] Naydenova, E.; Dietschreit, J.C.B.; Ochsenfeld, C. Reaction mechanism for the N-glycosidic bond cleavage of 5-formylcytosine by thymine DNA glycosylase (2019), J. Phys. Chem. B, 123, 4173-4179 .
[Malik 2015] Malik, S.S.; Coey, C.T.; Varney, K.M.; Pozharski, E.; Drohat, A.C. Thymine DNA glycosylase exhibits negligible affinity for nucleobases that it removes from DNA (2015), Nucleic Acids Res., 43, 9541-9552 .
[Coey 2016] Coey, C.T.; Malik, S.S.; Pidugu, L.S.; Varney, K.M.; Pozharski, E.; Drohat, A.C. Structural basis of damage recognition by thymine DNA glycosylase Key roles for N-terminal residues (2016), Nucleic Acids Res., 44, 10248-10258 .
[Coey 2018] Coey, C.T.; Drohat, A.C. Defining the impact of sumoylation on substrate binding and catalysis by thymine DNA glycosylase (2018), Nucleic Acids Res., 46, 5159-5170 .
[Mancuso 2019] Mancuso, P.; Tricarico, R.; Bhattacharjee, V.; Cosentino, L.; Kadariya, Y.; Jelinek, J.; Nicolas, E.; Einarson, M.; Beeharry, N.; Devarajan, K.; Katz, R.A.; Dorjsuren, D.G.; Sun, H.; Simeonov, A.; Giordano, A.; Testa, J.R.; Davidson, G.; Davidson, I.; Larue, L.; Sobol, R.W.; Yen, T.J.; Bellacosa, A. Thymine DNA glycosylase as a novel target for melanoma (2019), Oncogene, 38, 3710-3728 .